Regulon: ScrR regulon
Species: Streptococcus agalactiae 2603V/R
Database: RegPrecise 3
Biological process: Sucrose utilization
Effector: Sucrose-6-phosphate
Regulator family: LacI
Regulator locus tag: SAG1692
Regulog: ScrR - Streptococcaceae
Regulator type: Transcription factor
Regulation mode: repressor
Size: 4 genes in 2 operons
Method: comparative genomics reconstruction; positions are relative to the first gene's start codon

Regulated operons:
- scrB-scrR. Site: TATGTCAAGCGTTTGACATA at -111 (score 6.8). Genes: scrB (SAG1691): Sucrose-6-phosphate hydrolase (EC 3.2.1.26); scrR (SAG1692): Sucrose utilization regulator ScrR, LacI family.
- scrA-scrK. Site: TATGTCAAACGCTTGACATA at -93 (score 6.8). Genes: scrA (SAG1690): Sucrose-specific PTS system, EIIABC component (EC 2.7.1.69); scrK (SAG1689): Fructokinase (EC 2.7.1.4).
